(6Z,9Z,12Z-octadecatrienoyl)-cholesterol (cpd41612) in ModelSEED biochemistry

formula C45H74O2, charge 0; SMILES CCCCC/C=C\C/C=C\C/C=C\CCCCC(=O)O[C@H]1CC[C@@]2(C)C(=CC[C@H]3[C@@H]4CC[C@H]([C@H](C)CCCC(C)C)[C@@]4(C)CC[C@@H]32)C1; InChIKey GOHHVMNZYOLIPQ-AEYUOTALSA-N

Synonyms: (3beta)-cholest-5-en-3-yl (6Z,9Z,12Z)-octadeca-6,9,12-trienoate; 18:3(6Z,9Z,12Z) Cholesterol ester; CE(18:3(6Z,9Z,12Z)); CE(18:3n6); CE(18:3omega6); Cholesterol Ester(18:3n6/0:0); Cholesterol Ester(18:3w6/0:0); cholest-5-en-3beta-yl (6Z,9Z,12Z)-octadeca-6,9,12-trienoate

MetaCyc CPD-21816; ChEBI 88756

Formed in:
- Cholesterol + 1-hexadecanoyl-2-(6Z,9Z,12Z-octadecatrienoyl)-sn-glycero-3-phosphocholine <=> 1-Palmitoylglycerophosphocholine + (6Z,9Z,12Z-octadecatrienoyl)-cholesterol (rxn53508)
- Cholesterol + gamma-Linolenoyl-CoA <=> CoA + (6Z,9Z,12Z-octadecatrienoyl)-cholesterol (rxn57708)